Organism: Paenarthrobacter aurescens (strain TC1)

Sub-pathway: AMP from IMP
Step 1 of 2: Adenylosuccinate synthetase, gene purA (AAur_0563), UniProt A1R2A8, EC 6.3.4.4
  IMP + L-aspartate + GTP = N(6)-(1,2-dicarboxyethyl)-AMP + GDP + phosphate + 2 H(+) [RHEA:15753]
  Cofactors: Mg(2+)
  Location: Cytoplasm
  Function: Plays an important role in the de novo pathway of purine nucleotide biosynthesis. Catalyzes the first committed step in the biosynthesis of AMP from IMP.
  Evidence for the pathway: by sequence model

Pathway: AMP biosynthesis via de novo pathway (purine metabolism) in Paenarthrobacter aurescens (strain TC1).
